Pathway figure: Effects of graded levels of calorie restriction: XI. Evaluation of the main hypotheses underpinning the life extension effects of CR using the hepatic transcriptome
Paper: The effects of graded levels of calorie restriction: XI. Evaluation of the main hypotheses underpinning the life extension effects of CR using the hepatic transcriptome. Davina Derous, et al. Aging (Albany NY). 2017 Jul;9(7):1770-1804. PMC5559174, F14
Possible Homo sapiens genes, matched automatically to the figure's text: IL6, IGF1, SIRT1, RHEB, MTOR, CBS, ELF2, RHO, CLOCK

Caption: Red indicates a positive correlation with increasing CR while blue indicates a negative correlation. Grey indicates no linear changes with the increase in CR level. Genes or processes biologically related are grouped together indicated by a yellow box including the insulin/insulin like growth factor (IGF-1) signaling pathway, mechanistic target of rapamycin (mTOR) pathway, fuel utilization and autophagy.
